Reaction: H(+) (MNXM1) + 17alpha-hydroxyprogesterone (MNXM730450) + O2 (MNXM735438) + NADPH (MNXM738702) = NADP(+) (MNXM5) + 11-deoxycortisol (MNXM728289) + H2O (WATER)
Mass and charge balanced.
Compounds:
- H(+) (MNXM1; mnx:PROTON), H, charge 1, SMILES [H+]
- 17alpha-hydroxyprogesterone (MNXM730450; chebi:17252), C21H30O3, charge 0, SMILES CC(=O)[C@@]1(O)CC[C@H]2[C@@H]3CCC4=CC(=O)CC[C@]4(C)[C@H]3CC[C@@]21C
- O2 (MNXM735438; chebi:15379), O2, charge 0, SMILES O=O
- NADPH (MNXM738702; chebi:57783), C21H26N7O17P3, charge -4, SMILES NC(=O)C1=CN([C@@H]2O[C@H](COP(=O)([O-])OP(=O)([O-])OC[C@H]3O[C@@H](N4C=NC5=C4N=CN=C5N)[C@H](OP(=O)([O-])[O-])[C@@H]3O)[C@@H](O)[C@H]2O)C=CC1
- NADP(+) (MNXM5; chebi:58349), C21H25N7O17P3, charge -3, SMILES NC(=O)C1=CC=C[N+]([C@@H]2O[C@H](COP(=O)([O-])OP(=O)([O-])OC[C@H]3O[C@@H](N4C=NC5=C4N=CN=C5N)[C@H](OP(=O)([O-])[O-])[C@@H]3O)[C@@H](O)[C@H]2O)=C1
- 11-deoxycortisol (MNXM728289; chebi:28324), C21H30O4, charge 0, SMILES C[C@]12CCC(=O)C=C1CC[C@@H]1[C@@H]2CC[C@@]2(C)[C@H]1CC[C@]2(O)C(=O)CO
- H2O (WATER; mnx:WATER), H2O, charge 0, SMILES [H]O[H]

The same reaction in each source database:
- BiGG: H2O H2O + Nicotinamide adenine dinucleotide phosphate + 11docrtsl c = H+ + Nicotinamide adenine dinucleotide phosphate - reduced + O2 O2 + 17alpha-Hydroxyprogesterone
- ModelSEED: NADPH + O2 + H+ + 17alpha-Hydroxyprogesterone = H2O + NADP + Cortodoxone
- VMH: O2 + h + Nicotinamide adenine dinucleotide phosphate - reduced + 17alpha-hydroxyprogesterone => 11-deoxycortisol + Water + Nicotinamide adenine dinucleotide phosphate

Names: Steroid 21-Monooxygenase; Steroid 21-hydroxylase; 17-hydroxyprogesterone 21-hydroxylase; RXN66-356.c
EC numbers: 1.14.13; 1.14.99.10 (Transferred entry: 1.14.14.16)
Source identifiers: BiGG HMR_1988, BiGG P45021A2r, ModelSEED rxn26985, VMH HMR_1988, VMH P45021A2r
MetaNetX MNXR102263
